Relations of Homo sapiens RWDD2A in Recon X, through Pathway Commons
The pairs below are inferred automatically from reactions and complexes. Any citations are for those, not for the pair itself.

RWDD2A catalyses a step that follows the step catalysed by BPGM [PMID 3039264, 7796909, 15949708, 17052986]; GAPDH [PMID 3039264, 7796909, 10714828]; GAPDHS [PMID 3039264, 7796909, 10714828]; PGAM1 [PMID 3039264, 7796909, 15949708, 17052986].
RWDD2A catalyses a step that precedes the step catalysed by BPGM [PMID 254224, 3039264, 7796909, 28245076, 28245077]; PGAM1 [PMID 254224, 3039264, 7796909, 28245076, 28245077]; PHGDH [PMID 3039264, 7796909, 10713460].
RWDD2A controls consumption of 3-phosphonato-D-glyceroyl phosphate(4-) [PMID 3039264, 7796909].
RWDD2A controls production of 3-phosphonato-D-glycerate(3-) [PMID 3039264, 7796909].